ERLEC1 (Homo sapiens): relations recorded in Comparative Toxicogenomics Database

ERLEC1 is affected by (-)-epigallocatechin 3-gallate [PMID 22079256]; 17beta-hydroxy-5alpha-androstan-3-one [PMID 29581250]; Lactic Acid [PMID 30851411]; N(alpha)-methyl-L-tryptophan [PMID 31054353]; acrolein [PMID 32699268]; alpha-pinene [PMID 32699268]; aristolochic acid A [PMID 33212167]; benzo[a]pyrene diol epoxide I [PMID 19150397]; bisphenol A [PMID 21786754, 25047013, 29275510, 30903817, 33221593]; copper(II) sulfate [PMID 19549813]; cyclosporin A [PMID 20106945, 21632981, 25562108, 27989131]; hydralazine [PMID 17183730]; ivermectin [PMID 32959892]; ozone [PMID 32699268]; potassium chromate [PMID 22079256]; tunicamycin [PMID 22378314]; valproic acid [PMID 17183730, 25979313]; volatile organic compound [PMID 32699268].